SynGO synapse annotation of Neto2
GO-CAM causal activity model. Organism: Rattus norvegicus.
Rationale: Fig.2: "Neto1 and Neto2 promote GluK1 receptor synaptic targeting" - Supplement 1; "Neto1 and Neto2 regulation of GluK1 synaptic expression is independent of synaptic activity." - Supplement 2; "NMDAR EPSCs are increased in GluK1/Neto1 and GluK1/Neto2 expressing neurons" Fig.5: "Neto2 specifically targets GluK1 receptors to silent synapse." Fig.8: "Neto1 and Neto2 increase GluK1 receptor surface trafficking and biophysical properties." - "As it has been reported that Neto2 increases GluK1 surface expression (Copits et al., 2011), Neto proteins may simply increase the pool of surface receptors to such an extent that the receptors passively populate synapses..." - "We then examined the Neto mutants that greatly impaired synaptic responses and looked for the Neto mutants to modulate KAR surface expression. If there were an additional targeting role for Netos we would expect some of these mutants, which impaired GluK1-mediated synaptic responses, to generate extrasynaptic KAR currents similar in magnitude to that recorded when wild type Netos were expressed with GluK1. Indeed, both Neto1S3Y/A and Neto2S4T/A mutants generated currents in outside-out patches of similar size to those generated by wild type Neto1 and Neto2 (Figure 8A). These results provide strong evidence that there is, in fact, a role for these auxiliary proteins in targeting surface GluK1 receptors to synapses." - Supplement 1: "GluK1 receptor is localized at synapse.". Experimental description: - "The cDNAs of rat GluK1 (gift from Dr. Stephen F. Heinemann), mouse Neto1 (purchased from Open Biosystems) and rat Neto2 (gift from Dr. Susumu Tomita) as well as the Neto1 and Neto2 mutants were subcloned into pCAGGS vector for biolistic transfection." - "Organotypic hippocampal slice cultures were made as previously described (Schnell et al., 2002). Slices from P6-P8 rats ..."

Annotated activities:
1. activity of Neto2 [cell-based assay, confocal microscopy, over expression analysis, patch-clamp recording: PMID 26720915]
   part of: neurotransmitter receptor localization to postsynaptic specialization membrane (occurs in glutamatergic synapse (part of hippocampal formation)) [PMID 26720915]

Gene products: Neto2